One subsystem of Published model iMO1056, a genome-scale metabolic model of Pseudomonas aeruginosa PAO1: 4 reactions and 7 genes.
The model file names no subsystems; reactions are grouped by the subsystem or pathway that their identifiers have in BiGG, VMH, KEGG or MetaCyc, so a group may be only a fragment of its pathway.

- Acetate + ATP <-> Acetyl phosphate + ADP in the cytosol. acetate kinase (EC 2.7.2.1, 2.7.2.15), encoded by ackA [PA0836] or (purT [PA3751] or ackA [PA0836]).
- Acetyl-CoA + Phosphate <-> Acetyl phosphate + Coenzyme A in the cytosol. phosphotransacetylase (EC 2.3.1.8), encoded by pta [PA0835].
- Acetate + ATP + Coenzyme A -> Acetyl-CoA + AMP + Diphosphate in the cytosol. acetyl-CoA synthetase (EC 6.2.1.1), encoded by PA2555 or acsB [PA4733] or acsA [PA0887].
- D-Lactate + Nicotinamide adenine dinucleotide <-> H+ + Nicotinamide adenine dinucleotide - reduced + Pyruvate in the cytosol. D-lactate dehydrogenase (EC 1.1.1.28), encoded by ldhA [PA0927].

Subsystem: Pyruvate metabolism